Relations of Homo sapiens SPATC1L in Comparative Toxicogenomics Database, through Pathway Commons

SPATC1L is affected by Copper [PMID 20971185]; aflatoxin B1 [PMID 27153756]; benzo[a]pyrene [PMID 27901495]; diazinon [PMID 22964155]; doxorubicin [PMID 29803840]; silicon dioxide [PMID 25895662]; thimerosal [PMID 27188386]; uranium atom [PMID 15672453]; valproic acid [PMID 29154799].